Organism: Homo sapiens
Category: Metabolic

## Description
Metabolites of Ceftobiprole are predicted with biotransformer.

## Proteins
Cytochrome P450 3A4 (CYP3A4, P08684)

## Compounds and other labels in the diagram
Liver

## References
PMID 35536252

Pathway: Ceftobiprole Predicted Metabolism Pathway new (PW175997)